Nitrogen Metabolism in Escherichia coli SMS-3-5
Subsystem of iEcSMS35_1347, a genome-scale metabolic model of Escherichia coli SMS-3-5. It holds 10 reactions and 15 genes.

1. Allantoinase, EC 3.5.2.5
   Allantoin + H2O => Allantoate + H+  (cytosol)
   Genes: allB

2. Cyanate aminohydrolase, EC 4.2.1.104
   Cyanate + 3 H+ + Bicarbonate => 2 CO2 + Ammonium  (cytosol)
   Genes: cynS

3. Nitrate reductase (Ubiquinol-8)
   Nitrate [periplasm] + Ubiquinol-8 [cytosol] => H2O [periplasm] + Nitrite [periplasm] + Ubiquinone-8 [cytosol]
   Genes: (napB and napA) and napC and napG and napH

4. Nitrite Reductase (Ubiquinole-8, periplasm)
   2 H+ [periplasm] + Nitrite [periplasm] + 3 Ubiquinol-8 [cytosol] => 2 H2O [periplasm] + Ammonium [periplasm] + 3 Ubiquinone-8 [cytosol]
   Genes: nrfA and nrfB and nrfC and nrfD

5. Nitrite Reductase (Menaquinole-8, periplasm)
   2 H+ [periplasm] + 3 Menaquinol 8 [cytosol] + Nitrite [periplasm] => 2 H2O [periplasm] + 3 Menaquinone 8 [cytosol] + Ammonium [periplasm]
   Genes: nrfA and nrfB and nrfC and nrfD

6. Nitrate reductase (Menaquinol-8) (periplasm), EC 1.7.99.4
   Menaquinol 8 [cytosol] + Nitrate [periplasm] => H2O [periplasm] + Menaquinone 8 [cytosol] + Nitrite [periplasm]
   Genes: (napB and napA) and napC

7. Nitric oxide dioxygenase, EC 1.14.12.17
   Nicotinamide adenine dinucleotide - reduced + 2 Nitric oxide + 2 O2 => H+ + Nicotinamide adenine dinucleotide + 2 Nitrate  (cytosol)
   Genes: hmp

8. Nitric oxide dioxygenase, EC 1.14.12.17
   Nicotinamide adenine dinucleotide phosphate - reduced + 2 Nitric oxide + 2 O2 => H+ + Nicotinamide adenine dinucleotide phosphate + 2 Nitrate  (cytosol)
   Genes: hmp

9. NADH:flavorubredoxin oxidoreductase, EC 1.7.1.14
   H+ + Nicotinamide adenine dinucleotide - reduced + 2 Nitric oxide => H2O + Nitrous oxide + Nicotinamide adenine dinucleotide  (cytosol)
   Genes: norV and norW

10. Ureidoglycolate hydrolase, EC 3.5.3.19, 3.5.1.116
   H2O + 2 H+ + (-)-Ureidoglycolate => CO2 + Glyoxylate + 2 Ammonium  (cytosol)
   Genes: allA